Pathway figure: Recruitment of repressors leads to termination of transcriptional responses
Paper: Inhibitory feedback control of NF-κB signalling in health and disease. Jack A. Prescott, et al. Biochem J. 2021 Jul 16;478(13):2619-2664. PMC8286839, F14
Candidate Homo sapiens genes, from OCR of the figure and alias matching: NLK, IK, CITED2, CRP

Caption: (A) The orphan nuclear receptor Nurr1 is expressed by microglia following stimulation of the NF-κB pathway by LPS. Phosphorylation of p65 at S468 by GSK3β then acts as a docking site for Nurr1 interaction in the nucleus. Nurr1 then recruits the CoREST transcriptional co-repressor complex to DNA bound p65 subunits. CoREST is composed of chromatin-modifying enzymes which terminate NF-κB transcription. (B) In macrophages CITED2 expression is induced by LPS stimulation in an NF-κB-dependent manner. CITED2 localises to the nucleus where it interacts with the NF-κB coactivator p300, thereby impairing p65 acetylation, inhibiting retention of p65 at target promoters and reducing gene expression. See text for details.
